# CRP regulon (part 5 of 5)

Organism: Escherichia coli K-12 MG1655
Source: RegulonDB 14.5
Regulator type: transcription factor
Targets: 569 genes (441 activated, 84 repressed, 44 both)
Site symmetry: inverted-repeat
Sequences: binding site in capitals, flanks in lower case

CRP appears to interact with the Sxy protein to regulate some genes related to DNA uptake (natural competence). The residues Q194 and L196, located in the named Sxy Interacting Region (SIR) and close to the DNA-binding region in CRP, appear to be involved in the CRP-Sxy interaction . The CRP-Sxy complex recognized a DNA-binding site that has an asymmetric organization: it has two distinct half sites, one of which is similar to the canonical CRP DNA-binding site, but the other half site is less conserved . In E. coli and in some other bacteria, the putative regulon CRP-Sxy has been identified through microarray analysis .

Regulated transcription units and genes:
- gltA (promoter gltAp1, sigma70): gltA, citrate synthase
    activator when bound to cyclic-AMP, site ttttatcctgAACAGTGATCCAGGTCACGATAacaacattta at -107.5 from the transcription start; strong evidence (automated inference based on similarity to consensus sequences; binding of cellular extracts; gene expression analysis). PMID 15520470, 15659676, 29343727, 31734389, 8892825, 3309132, 9720032
- mdh (promoter mdhp1, sigma70): mdh, malate dehydrogenase
    activator when bound to cyclic-AMP, site ataaacgctaAACTTGCGTGACTACACATTCTtgagatgtgg at -60.5 from the transcription start; weak evidence (binding of cellular extracts; gene expression analysis). PMID 3322223
- kbaZ-agaVWA (promoter kbaZp, sigma70): kbaZ, D-tagatose 6-phosphate 4-epimerase 1; agaV, N-acetyl-D-galactosamine specific PTS enzyme IIB component; agaW, N-acetyl-D-galactosamine specific PTS truncated enzyme IIC component; agaA, putative truncated N-acetylgalactosamine-6-phosphate deacetylase
    activator when bound to cyclic-AMP, site attatgtttcTTTTGTGAATCAGATCAGAAAAccattatctt at -60.5 from the transcription start; strong evidence (a person inferred or reviewed a computer inference of sequence function based on similarity to a consensus sequence.; binding of purified proteins; gene expression analysis). PMID 14731281
- fadD-sroD (promoter fadDp, sigma70): fadD, long-chain-fatty-acid—CoA ligase; sroD
    activator when bound to cyclic-AMP, site gataaaaataAATAGTGACGCGCTTCGCAACCttttcgttgg at -59.5 from the transcription start; strong evidence (automated inference based on similarity to consensus sequences; binding of purified proteins; gene expression analysis). PMID 15520470, 23029459
- uhpTU (promoter uhpTp, sigma70): uhpT, hexose-6-phosphate:phosphate antiporter; uhpU, small RNA UhpU
    activator when bound to cyclic-AMP, site acaccgcgcgAAGCGTGATGCATCTCACCTTTtcacttcata at -103.5 from the transcription start; confirmed evidence (a person inferred or reviewed a computer inference of sequence function based on similarity to a consensus sequence.; binding of purified proteins; binding of cellular extracts; site mutation; gene expression analysis). PMID 11976297, 10512697, 10572130, 1569008, 7896692
- aldB (promoter aldBp, sigma38): aldB, aldehyde dehydrogenase B
    activator when bound to cyclic-AMP, site cttgcccgtaAATTCGTGATAGCTGTCGTAAAgctgttaccg at -60.5 from the transcription start; strong evidence (automated inference based on similarity to consensus sequences; binding of purified proteins). PMID 7768815
- lpdA (promoter lpdAp, sigma70): lpd, lipoamide dehydrogenase
    repressor when bound to cyclic-AMP, site gttgtttaaaAATTGTTAACAATTTTGTAAAAtaccgacgga at -18.5 from the transcription start; weak evidence (automated inference based on similarity to consensus sequences; gene expression analysis). PMID 15659676, 9720032
- tsx (promoter tsxp2, sigma70): tsx, nucleoside-specific channel-forming protein Tsx
    activator when bound to cyclic-AMP, site gaatgtgtgtAAACGTGAACGCAATCGATTACgtaaatgata at -73.5 from the transcription start; confirmed evidence (automated inference based on similarity to consensus sequences; a person inferred or reviewed a computer inference of sequence function based on similarity to a consensus sequence.; binding of purified proteins; site mutation; gene expression analysis). PMID 15520470, 1715855, 2826388, 2265760, 8626289
    activator when bound to cyclic-AMP, site taaatgatagAACTGTGAAACGAAACATATTTttgtgagcaa at -40.5 from the transcription start; strong evidence (automated inference based on similarity to consensus sequences; a person inferred or reviewed a computer inference of sequence function based on similarity to a consensus sequence.; binding of purified proteins; gene expression analysis). PMID 15520470, 1715855, 2826388, 2265760, 8626289
    repressor when bound to cyclic-AMP, site gaatgtgtgtAAACGTGAACGCAATCGATTACgtaaatgata at -73.5 from the transcription start; confirmed evidence (automated inference based on similarity to consensus sequences; a person inferred or reviewed a computer inference of sequence function based on similarity to a consensus sequence.; binding of purified proteins; site mutation; gene expression analysis). PMID 15520470, 1715855, 2826388, 2265760, 8626289
    repressor when bound to cyclic-AMP, site taaatgatagAACTGTGAAACGAAACATATTTttgtgagcaa at -40.5 from the transcription start; strong evidence (automated inference based on similarity to consensus sequences; a person inferred or reviewed a computer inference of sequence function based on similarity to a consensus sequence.; binding of purified proteins; gene expression analysis). PMID 15520470, 1715855, 2826388, 2265760, 8626289
- gntT (promoter gntTp1, sigma70): gntT, high-affinity gluconate transporter
    activator when bound to cyclic-AMP, site ttccccgcgaTAATATGACCAACCTCTCATAAtttaaattta at -71.5 from the transcription start; confirmed evidence (a person inferred or reviewed a computer inference of sequence function based on similarity to a consensus sequence.; binding of purified proteins; site mutation; traceable author statement to experimental support; gene expression analysis). PMID 9358057, 9537375, 9657988, 11115104
- marRAB (promoter marRp, sigma70): marR, DNA-binding transcriptional repressor MarR; marA, DNA-binding transcriptional dual regulator MarA; marB, multiple antibiotic resistance protein MarB
    activator when bound to cyclic-AMP, site cgatttagcaAAACGTGGCATCGGTCAATTCAttcatttgac at -52.5 from the transcription start; weak evidence (automated inference based on similarity to consensus sequences; gene expression analysis; inferred from mutant phenotype). PMID 15520470, 20211899
- glnAZ (promoter glnAp2, sigma54): glnA, glutamine synthetase; glnZ, small regulatory RNA GlnZ
    repressor when bound to cyclic-AMP, site ccttttgcacGATGGTGCGCATGATAACGCCTtttaggggca at -57.5 from the transcription start; strong evidence (automated inference based on similarity to consensus sequences; binding of purified proteins; gene expression analysis). PMID 11532153
    repressor when bound to cyclic-AMP, site ttttgcacgaTGGTGCGCATGATAACGCCTTTtaggggcaat at -55.5 from the transcription start; strong evidence (automated inference based on similarity to consensus sequences; binding of purified proteins; gene expression analysis). PMID 11532153
- guaBA (promoter guaBp, sigma70): guaB, inosine 5'-monophosphate dehydrogenase; guaA, GMP synthetase
    activator when bound to cyclic-AMP, site tgagaaggtaACATGTGAGCGAGATCAAATTCtaaatcagca at -117.5 from the transcription start; confirmed evidence (binding of purified proteins; site mutation; gene expression analysis). PMID 19633076
- treBC (promoter treBp, sigma70): treB, trehalose-specific PTS enzyme IIBC component; treC, trehalose-6-phosphate hydrolase
    activator when bound to cyclic-AMP, site tctgcagccaACCAAAAATGTCATCTGCCATGgggctttatg at 12.0 from the transcription start; weak evidence (a person inferred or reviewed a computer inference of sequence function based on similarity to a consensus sequence.). PMID 7608078
    activator when bound to cyclic-AMP, site ctgaacgataAATTGTGATCTTCGCTGCGTTTcgggaacgtt at -60.5 from the transcription start; weak evidence (automated inference based on similarity to consensus sequences; a person inferred or reviewed a computer inference of sequence function based on similarity to a consensus sequence.; gene expression analysis; primer extension assay evidence for expression pattern analysis). PMID 15520470, 7608078
- rhaBAD (promoter rhaBp, sigma70): rhaB, rhamnulokinase; rhaA, L-rhamnose isomerase; rhaD, rhamnulose-1-phosphate aldolase
    activator when bound to cyclic-AMP, site tcaggaaatgCGGTGAGCATCACATCACCACAattcagcaaa at -122.5 from the transcription start; weak evidence (automated inference based on similarity to consensus sequences; gene expression analysis). PMID 11073923
    activator when bound to cyclic-AMP, site caattcagcaAATTGTGAACATCATCACGTTCatctttccct at -92.5 from the transcription start; strong evidence (a person inferred or reviewed a computer inference of sequence function based on similarity to a consensus sequence.; binding of cellular extracts; gene expression analysis). PMID 10852886, 8230210, 11073923, 7966303
- aldA (promoter aldAp, sigma70): aldA, aldehyde dehydrogenase A
    activator when bound to cyclic-AMP, site ttacacttgtTTTTATGAAGCCCTTCACAGAAttgtcctttc at -59.5 from the transcription start; weak evidence (binding of cellular extracts; gene expression analysis). PMID 9202484
- cdd (promoter cddp, sigma70): cdd, cytidine/deoxycytidine deaminase
    activator when bound to cyclic-AMP, site atgggctaaaATTTGCGATGCGTCGCGCATTTttgatgtatg at -92.5 from the transcription start; confirmed evidence (binding of purified proteins; site mutation; gene expression analysis). PMID 1327747, 2575702
    activator when bound to cyclic-AMP, site gttgcataatTAATGAGATTCAGATCACATATaaagccacaa at -42.5 from the transcription start; confirmed evidence (binding of purified proteins; site mutation; gene expression analysis). PMID 1327747, 2575702
    repressor when bound to cyclic-AMP, site taatgggctaAAATTTGCGATGCGTCGCGCATttttgatgta at -94.5 from the transcription start; confirmed evidence (binding of purified proteins; site mutation; gene expression analysis). PMID 1327747, 2575702
    repressor when bound to cyclic-AMP, site gttgcataatTAATGAGATTCAGATCACATATaaagccacaa at -42.5 from the transcription start; confirmed evidence (binding of purified proteins; site mutation; gene expression analysis). PMID 1327747, 2575702
- glcC (promoter glcCp, sigma70): glcC, DNA-binding transcriptional dual regulator GlcC
    activator when bound to cyclic-AMP, site ggttaactcaATGTTAAATTGATGTAACATAAtcacttacgt at -18.5 from the transcription start; weak evidence (automated inference based on similarity to consensus sequences; gene expression analysis). PMID 15520470
- agp (promoter agpp): agp, glucose-1-phosphatase
    activator when bound to cyclic-AMP, site tgctaaaaacCATTGTTATTAGTCTCACACTTttttattggt at -232.5 from the transcription start; weak evidence (automated inference based on similarity to consensus sequences; gene expression analysis). PMID 2542226
- prpR (promoter prpRp, sigma70): prpR, DNA-binding transcriptional dual regulator PrpR
    activator when bound to cyclic-AMP, site taatccgcaaATATGCGTTTCAGTTAACGTTTcaggcaatgt at -68.5 from the transcription start; confirmed evidence (a person inferred or reviewed a computer inference of sequence function based on similarity to a consensus sequence.; site mutation; binding of purified proteins; gene expression analysis). PMID 15805526, 19633077
- galP (promoter galPp, sigma70): galP, galactose:H+ symporter
    activator when bound to cyclic-AMP, site gcgattacacTGATGTGATTTGCTTCACATCTttttacgtcg at -42.5 from the transcription start; weak evidence (automated inference based on similarity to consensus sequences; a person inferred or reviewed a computer inference of sequence function based on similarity to a consensus sequence.; gene expression analysis). PMID 17630975, 29343727, 7934815
- cstA (promoter cstAp1): cstA, pyruvate transporter CstA
    activator when bound to cyclic-AMP, site actcggttaaCGGAGTGATCGAGTTAACATTGttaagttaaa at -89.5 from the transcription start; strong evidence (site mutation; gene expression analysis). PMID 12867454, 1848300, 2163388
- nanCMS (promoter nanCp): nanC, N-acetylneuraminate outer membrane channel; nanM, N-acetylneuraminate mutarotase; nanS, N-acetyl-9-O-acetylneuraminate esterase
    activator when bound to cyclic-AMP, site gatcgacataTTTTGTGACACGAATTGCAAATctggttttgt at -61.5 from the transcription start; strong evidence (automated inference based on similarity to consensus sequences; binding of purified proteins; gene expression analysis). PMID 15743943
- argG (promoter argGp, sigma70): argG, argininosuccinate synthetase
    activator when bound to cyclic-AMP, site ctgcaggcatTATAGTGATCCACGCCACATTTtgtcaacgtt at -167.5 from the transcription start; confirmed evidence (binding of purified proteins; site mutation; gene expression analysis). PMID 12730174
- gadEF-mdtEF (promoter gadEp2, sigma38): gadE, DNA-binding transcriptional activator GadE; gadF, small regulatory RNA GadF; mdtE, multidrug efflux pump membrane fusion protein MdtE; mdtF, multidrug efflux pump RND permease MdtF
    repressor when bound to cyclic-AMP, site caaggatgtaAATAATGAAAAGGATGACATATtcgaaacgat at -19.5 from the transcription start; strong evidence (a person inferred or reviewed a computer inference of sequence function based on similarity to a consensus sequence.; binding of purified proteins). PMID 16885453
- uxuR (promoter uxuRp, sigma70): uxuR, DNA-binding transcriptional repressor UxuR
    activator when bound to cyclic-AMP; weak evidence (a person inferred or reviewed a computer inference of sequence function based on similarity to a consensus sequence.; gene expression analysis). PMID 6281232, 11115104
- uidABC (promoter uidAp): uidA, β-glucuronidase; uidB, glucuronide:H+ symporter; uidC, outer membrane porin family protein UidC
    activator when bound to cyclic-AMP, site ttttaaagatTAATGCGATCTATATCACGCTGtgggtattgc at -89.5 from the transcription start; weak evidence (a person inferred or reviewed a computer inference of sequence function based on similarity to a consensus sequence.; automated inference based on similarity to consensus sequences; gene expression analysis). PMID 29343727, 3934044, 11115104
- ulaABCDEF (promoter ulaAp, sigma70): ulaA, L-ascorbate specific PTS enzyme IIC component; ulaB, L-ascorbate specific PTS enzyme IIB component; ulaC, L-ascorbate specific PTS enzyme IIA component; ulaD, 3-keto-L-gulonate-6-phosphate decarboxylase UlaD; ulaE, L-ribulose-5-phosphate 3-epimerase UlaE; ulaF, L-ribulose-5-phosphate 4-epimerase UlaF
    activator when bound to cyclic-AMP, site atgtggaattATTTGCGGGTCGCGTCACATTTaatcataaat at -60.5 from the transcription start; strong evidence (binding of cellular extracts; site mutation; gene expression analysis). PMID 12644495, 14996803
- gapA (promoter gapAp3, sigma70): gapA, glyceraldehyde-3-phosphate dehydrogenase A
    activator when bound to cyclic-AMP, site gctgcacctaAATCGTGATGAAAATCACATTTttatcgtaat at -41.5 from the transcription start; weak evidence (a person inferred or reviewed a computer inference of sequence function based on similarity to a consensus sequence.; gene expression analysis). PMID 8300536
- gntT (promoter gntTp3): gntT, high-affinity gluconate transporter
    activator when bound to cyclic-AMP, site ttccccgcgaTAATATGACCAACCTCTCATAAtttaaattta at -115.5 from the transcription start; confirmed evidence (a person inferred or reviewed a computer inference of sequence function based on similarity to a consensus sequence.; binding of purified proteins; site mutation; traceable author statement to experimental support; gene expression analysis). PMID 9358057, 9537375, 9657988, 11115104
- gntT (promoter gntTp2): gntT, high-affinity gluconate transporter
    activator when bound to cyclic-AMP, site ttccccgcgaTAATATGACCAACCTCTCATAAtttaaattta at -112.5 from the transcription start; confirmed evidence (a person inferred or reviewed a computer inference of sequence function based on similarity to a consensus sequence.; binding of purified proteins; site mutation; traceable author statement to experimental support; gene expression analysis). PMID 9358057, 9537375, 9657988, 11115104
- gntP (promoter gntPp, sigma70): gntP, fructuronate transporter
    activator when bound to cyclic-AMP, site tcatcgcaacAATGGTTGACCAATTTACATAAcatatcgccc at -20.5 from the transcription start; weak evidence (automated inference based on similarity to consensus sequences; gene expression analysis). PMID 15520470
    activator when bound to cyclic-AMP, site gaattctgaaATTGGTTAACCACATCACAAGAatttcactct at -126.5 from the transcription start; strong evidence (a person inferred or reviewed a computer inference of sequence function based on similarity to a consensus sequence.; binding of purified proteins). PMID 11115104, 3083215
    activator when bound to cyclic-AMP, site attgatcagaGGATGTGACATTCATCGCAACAatggttgacc at -41.5 from the transcription start; weak evidence (automated inference based on similarity to consensus sequences; gene expression analysis). PMID 15516583, 15520470, 11115104, 8550444
- gntXY (promoter gntXp, sigma70): yhgH, DNA utilization protein YhgH; nfuA, iron-sulfur cluster carrier protein NfuA
    activator when bound to cyclic-AMP, site gcctaaccaaATGGCTTTATCAGGTGCCTGTTgcagcacggc at -41.5 from the transcription start; weak evidence (automated inference based on similarity to consensus sequences). PMID 9537375, 9871335
- uxaCA (promoter uxaCp2, sigma70): uxaC, D-glucoronate/D-galacturonate isomerase; uxaA, D-altronate dehydratase
    activator when bound to cyclic-AMP, site tacaactttaAAAGGTGAGAGCCATCACAAATgtgggaatat at -105.5 from the transcription start; weak evidence (a person inferred or reviewed a computer inference of sequence function based on similarity to a consensus sequence.; automated inference based on similarity to consensus sequences; gene expression analysis). PMID 11115104, 20923783, 29343727
- idnK (promoter idnKp, sigma70): idnK, D-gluconate kinase, thermosensitive
    activator when bound to cyclic-AMP, site aactgtcattATTTGTGATGAAGATCACGTCAgaaaattgtt at -120.5 from the transcription start; weak evidence (a person inferred or reviewed a computer inference of sequence function based on similarity to a consensus sequence.; automated inference based on similarity to consensus sequences; gene expression analysis). PMID 14593252, 14973046, 29343727, 11115104
    activator when bound to cyclic-AMP, site atgttacgcaTAACGTGATGTGCCTTGTAATTcttatcagta at -70.5 from the transcription start; weak evidence (a person inferred or reviewed a computer inference of sequence function based on similarity to a consensus sequence.; gene expression analysis). PMID 14593252, 14973046, 11115104
- idnDOTR (promoter idnDp): idnD, L-idonate 5-dehydrogenase; idnO, 5-keto-D-gluconate 5-reductase; idnT, L-idonate/5-ketogluconate/gluconate transporter; idnR, DNA-binding transcriptional dual regulator IdnR
    activator when bound to cyclic-AMP, site tactgataagAATTACAAGGCACATCACGTTAtgcgtaacat at -91.5 from the transcription start; weak evidence (a person inferred or reviewed a computer inference of sequence function based on similarity to a consensus sequence.; gene expression analysis). PMID 14593252, 14973046, 11115104
    activator when bound to cyclic-AMP, site aacaattttcTGACGTGATCTTCATCACAAATaatgacagtt at -41.5 from the transcription start; weak evidence (a person inferred or reviewed a computer inference of sequence function based on similarity to a consensus sequence.; automated inference based on similarity to consensus sequences; gene expression analysis). PMID 14593252, 14973046, 29343727, 11115104
- lacZYA (promoter lacZp3): lacZ, β-galactosidase; lacY, lactose permease; lacA, galactoside O-acetyltransferase
    repressor when bound to cyclic-AMP, site gcaacgcaatTAATGTGAGTTAGCTCACTCATtaggcacccc at -46.5 from the transcription start; confirmed evidence (site mutation; binding of purified proteins; a person inferred or reviewed a computer inference of sequence function based on similarity to a consensus sequence.; gene expression analysis). PMID 12881519, 15385551, 1569008, 1649816, 16934214, 29728462, 3907860, 8990294, 9737918
    repressor when bound to cyclic-AMP, site tgttgtgtggAATTGTGAGCGGATAACAATTTcacacaggaa at 26.5 from the transcription start; strong evidence (a person inferred or reviewed a computer inference of sequence function based on similarity to a consensus sequence.; binding of purified proteins). PMID 1987134, 2166165, 6259624
- lacZYA (promoter lacZp2): lacZ, β-galactosidase; lacY, lactose permease; lacA, galactoside O-acetyltransferase
    repressor when bound to cyclic-AMP, site gcaacgcaatTAATGTGAGTTAGCTCACTCATtaggcacccc at -39.5 from the transcription start; confirmed evidence (site mutation; binding of purified proteins; a person inferred or reviewed a computer inference of sequence function based on similarity to a consensus sequence.; gene expression analysis). PMID 12881519, 15385551, 1569008, 1649816, 16934214, 29728462, 3907860, 8990294, 9737918
    repressor when bound to cyclic-AMP, site tgttgtgtggAATTGTGAGCGGATAACAATTTcacacaggaa at 33.5 from the transcription start; strong evidence (a person inferred or reviewed a computer inference of sequence function based on similarity to a consensus sequence.; binding of purified proteins). PMID 1987134, 2166165, 6259624
- bglG (promoter bglGp1): bglG, transcriptional antiterminator BglG
    activator when bound to cyclic-AMP, site caaagttaatAACTGCGAGCATGGTCATATTTttatcaatag at -61.5 from the transcription start; confirmed evidence (automated inference based on similarity to consensus sequences; binding of purified proteins; site mutation; gene expression analysis). PMID 10792463, 15520470, 36142257, 20952573
- nagE (promoter nagEp, sigma70): nagE, N-acetylglucosamine-specific PTS enzyme IIABC component
    activator when bound to cyclic-AMP, site cacgcgtttaATTTGCGATACGAATTAAATTTtcacacactc at -27.5 from the transcription start; strong evidence (a person inferred or reviewed a computer inference of sequence function based on similarity to a consensus sequence.; binding of purified proteins). PMID 1848637
    activator when bound to cyclic-AMP, site aataacgataTTTGGTGACAAAACTCACAAAAgacacgcgtt at -61.5 from the transcription start; confirmed evidence (binding of purified proteins; a person inferred or reviewed a computer inference of sequence function based on similarity to a consensus sequence.; binding of cellular extracts; gene expression analysis). PMID 11139621, 1848637, 7934873, 9469834, 3284790
    repressor when bound to cyclic-AMP, site aataacgataTTTGGTGACAAAACTCACAAAAgacacgcgtt at -61.5 from the transcription start; confirmed evidence (binding of purified proteins; a person inferred or reviewed a computer inference of sequence function based on similarity to a consensus sequence.; binding of cellular extracts; gene expression analysis). PMID 11139621, 1848637, 7934873, 9469834, 3284790
    repressor when bound to cyclic-AMP, site cacgcgtttaATTTGCGATACGAATTAAATTTtcacacactc at -27.5 from the transcription start; strong evidence (a person inferred or reviewed a computer inference of sequence function based on similarity to a consensus sequence.; binding of purified proteins). PMID 1848637
- acs-yjcHG (promoter acsp2, sigma70): acs, acetyl-CoA synthetase (AMP-forming); yjcH, DUF485 domain-containing inner membrane protein YjcH; actP, acetate/glycolate:cation symporter
    activator when bound to cyclic-AMP, site ttaatcaactTTTGTTGCTGACCTTCAAAAATtaccctgccg at -122.5 from the transcription start; confirmed evidence (binding of purified proteins; site mutation; automated inference based on similarity to consensus sequences; gene expression analysis). PMID 10894724, 12923087, 17630973
    activator when bound to cyclic-AMP, site aattctacttTTGCGTGATCTGTCGCCCAAATactaaacaaa at -69.5 from the transcription start; confirmed evidence (automated inference based on similarity to consensus sequences; binding of purified proteins; site mutation; gene expression analysis). PMID 10894724, 12923087, 17630973
- glaH-lhgD-gabDTP (promoter csiDp, sigma38): glaH, glutarate dioxygenase GlaH; lhgD, L-2-hydroxyglutarate dehydrogenase; gabD, succinate-semialdehyde dehydrogenase (NADP+) GabD; gabT, 4-aminobutyrate aminotransferase GabT; gabP, 4-aminobutanoate:H+ symporter
    activator when bound to cyclic-AMP, site atgttactaaTTTGTTGCTTTTGATCACAATAagaaaacaat at -68.5 from the transcription start; strong evidence (automated inference based on similarity to consensus sequences; binding of purified proteins; gene expression analysis). PMID 11532138, 9512707
- prpBCDE (promoter prpBp, sigma54): prpB, 2-methylisocitrate lyase; prpC, 2-methylcitrate synthase; prpD, 2-methylcitrate dehydratase; prpE, propionyl-CoA synthetase
    activator when bound to cyclic-AMP, site acattgcctgAAACGTTAACTGAAACGCATATttgcggatta at -106.5 from the transcription start; confirmed evidence (a person inferred or reviewed a computer inference of sequence function based on similarity to a consensus sequence.; site mutation; binding of purified proteins; gene expression analysis). PMID 15805526, 19633077
- trxA (promoter trxAp1, sigma70): trxA, thioredoxin 1
    repressor when bound to cyclic-AMP, site tctgttctgtTAAATGTGTTTTGCTCATAGTGtggtagaata at -23.5 from the transcription start; strong evidence (binding of purified proteins; gene expression analysis). PMID 9175752
- serA (promoter serAp2, sigma70): serA, phosphoglycerate dehydrogenase
    activator when bound to cyclic-AMP, site cccccgttaaAAAAATTCTCTTCATTAAATTTggtgacatgt at -80.0 from the transcription start; weak evidence (a person inferred or reviewed a computer inference of sequence function based on similarity to a consensus sequence.; gene expression analysis). PMID 11985712
- mhpABCDFE (promoter mhpAp, sigma70): mhpA, 3-(3-hydroxyphenyl)propanoate hydroxylase; mhpB, 3-carboxyethylcatechol 2,3-dioxygenase; mhpC, 2-hydroxy-6-ketonona-2,4-dienedioate hydrolase; mhpD, 2-hydroxypentadienoate hydratase; mhpF, acetaldehyde dehydrogenase (acetylating) MhpF; mhpE, 4-hydroxy-2-oxovalerate aldolase
    activator when bound to cyclic-AMP, site ctgctcattgTTCTGCATATTAATTGACATTTctatagttaa at -95.5 from the transcription start; strong evidence (a person inferred or reviewed a computer inference of sequence function based on similarity to a consensus sequence.; binding of cellular extracts; gene expression analysis). PMID 12748194
- fiu (promoter fiup, sigma70): fiu, ferric catecholate outer membrane transporter Fiu
    activator when bound to cyclic-AMP, site agatgttcggTACTGCAACCATCTACAAATAAccccaccaac at -158.5 from the transcription start; weak evidence (automated inference based on similarity to consensus sequences; gene expression analysis). PMID 15659676
- metK (promoter metKp, sigma70): metK, methionine adenosyltransferase
    repressor when bound to cyclic-AMP, site gtttttaacaGAATGAGACACGATTCAAAAAAaagtggaaat at -60.5 from the transcription start; weak evidence (automated inference based on similarity to consensus sequences; gene expression analysis). PMID 15520470
- hpt (promoter hptp, sigma70): hpt, hypoxanthine phosphoribosyltransferase
    activator when bound to cyclic-AMP, site aggttttaacATGTGTGATCGTCATCACAATTcgagctttat at -65.5 from the transcription start; confirmed evidence (a person inferred or reviewed a computer inference of sequence function based on similarity to a consensus sequence.; binding of purified proteins; site mutation; gene expression analysis). PMID 11810262
- gcd (promoter gcdp1, sigma70): gcd, quinoprotein glucose dehydrogenase
    repressor when bound to cyclic-AMP, site ataaagctcgAATTGTGATGACGATCACACATgttaaaacct at -31.5 from the transcription start; confirmed evidence (a person inferred or reviewed a computer inference of sequence function based on similarity to a consensus sequence.; binding of purified proteins; site mutation; gene expression analysis). PMID 11810262, 8419307
- nanATEK-yhcH (promoter nanAp, sigma70): nanA, N-acetylneuraminate lyase; nanT, N-acetylneuraminate:H+ symporter; nanE, probable N-acetylmannosamine-6-phosphate 2-epimerase; nanK, N-acetylmannosamine kinase; nanQ, N-acetylneuraminate anomerase
    activator when bound to cyclic-AMP, site ataatgccacTTTAGTGAAGCAGATCGCATTAtaagctttct at -60.5 from the transcription start; strong evidence (binding of purified proteins). PMID 12897000
- sodB (promoter sodBp, sigma70): sodB, superoxide dismutase (Fe)
    repressor when bound to cyclic-AMP, site aggagagtagCAATGTCATTCGAATTACCTGCactaccatat at 64.5 from the transcription start; weak evidence (automated inference based on similarity to consensus sequences; gene expression analysis). PMID 15659676
- gdhA (promoter gdhAp, sigma70): gdhA, glutamate dehydrogenase
    repressor when bound to cyclic-AMP, site gggtcattttTTTCTTGCTTACCGTCACATTCttgatggtat at -32.5 from the transcription start; weak evidence (a person inferred or reviewed a computer inference of sequence function based on similarity to a consensus sequence.). PMID 2465204
- mpl (promoter mplp1, sigma70): mpl, UDP-N-acetylmuramate—L-alanyl-γ-D-glutamyl-meso-2,6-diaminoheptanedioate ligase
    activator when bound to cyclic-AMP, site caatgttgcgCTCAGGTGAATCGCGCCAGCAAattacggatt at -37.5 from the transcription start; weak evidence (automated inference based on similarity to consensus sequences). PMID 8647276
- ptsG (promoter ptsGp1): ptsG, glucose-specific PTS enzyme IIBC component
    activator when bound to cyclic-AMP, site acgtttgaaaTATTGTGACATATGTTTTGTCAaaatgtgcaa at -94.5 from the transcription start; strong evidence (binding of purified proteins; gene expression analysis). PMID 12588863
    activator when bound to cyclic-AMP, site tctgaagttgAAACGTGATAGCCGTCAAACAAattggcactg at -40.5 from the transcription start; strong evidence (automated inference based on similarity to consensus sequences; binding of purified proteins; gene expression analysis). PMID 15520470, 9767573
- grcA (promoter grcAp1, sigma70): grcA, stress-induced alternate pyruvate formate-lyase subunit
    activator when bound to cyclic-AMP, site atgtgtggttTTTATTGATTTAAATCAAAGATtcaagggtgt at -40.5 from the transcription start; weak evidence (automated inference based on similarity to consensus sequences; gene expression analysis). PMID 15520470
- sohB (promoter sohBp1, sigma70): sohB, S49 peptidase family protein
    repressor when bound to cyclic-AMP, site gcctgttgtaAACTGTGAGCCAAAGCGTTGTTtaaccaaggt at 19.5 from the transcription start; weak evidence (automated inference based on similarity to consensus sequences). PMID 8647276
- sohB (promoter sohBp2, sigma70): sohB, S49 peptidase family protein
    repressor when bound to cyclic-AMP, site tgcctgttgtAAACTGTGAGCCAAAGCGTTGTttaaccaagg at 2.0 from the transcription start; weak evidence (automated inference based on similarity to consensus sequences). PMID 8647276
- aer (promoter aerp, sigma28): aer, aerotaxis receptor
    activator when bound to cyclic-AMP, site ttaaatcgcaAATTGCGATCTAAATCAAATTAatcggttaaa at -49.5 from the transcription start; confirmed evidence (automated inference based on similarity to consensus sequences; binding of cellular extracts; site mutation; binding of purified proteins; gene expression analysis). PMID 17608696, 19843224
- ychH (promoter ychHp, sigma70): ychH, stress-induced protein
    activator when bound to cyclic-AMP, site taagggttgtAATTGTGATCACGCCCGCACATaacccactgg at -41.5 from the transcription start; confirmed evidence (automated inference based on similarity to consensus sequences; binding of cellular extracts; site mutation; gene expression analysis). PMID 17608696
- dcuR (promoter dcuRp, sigma70): dcuR, DNA-binding transcriptional activator DcuR
    activator when bound to cyclic-AMP, site tgctgacgcaCTTCGTGAACGATCCCACGAATttatgaataa at -57.5 from the transcription start; strong evidence (a person inferred or reviewed a computer inference of sequence function based on similarity to a consensus sequence.; binding of purified proteins). PMID 17618229
- sfsA-dksA (promoter sfsAp, sigma70): sfsA, sugar fermentation stimulation protein A; dksA, RNA polymerase-binding transcription factor DksA
    activator when bound to cyclic-AMP, site actggtcgtaTGCGGTGACGGAGTTCACCCTTtacgcctcct at -65.5 from the transcription start; weak evidence (a person inferred or reviewed a computer inference of sequence function based on similarity to a consensus sequence.; automated inference based on similarity to consensus sequences; gene expression analysis). PMID 2013578, 29343727
- preTA (promoter preTp, sigma70): preT, dihydropyrimidine dehydrogenase (NAD+) subunit PreT; preA, dihydropyrimidine dehydrogenase (NAD+) subunit PreA
    activator when bound to cyclic-AMP, site aaccgcagctATTTGTGAATCTTTTCACAGTTtaaattcccc at -57.5 from the transcription start; weak evidence (automated inference based on similarity to consensus sequences; gene expression analysis). PMID 18482579, 29343727
- cyaR (promoter cyaRp, sigma70): cyaR, small regulatory RNA CyaR
    activator when bound to cyclic-AMP, site ggatggaaaaTTCTTAGAAACCGATCACATACagctgcattt at -42.5 from the transcription start; confirmed evidence (automated inference based on similarity to consensus sequences; binding of purified proteins; site mutation; gene expression analysis). PMID 18619465, 18978044
- sbmC (promoter sbmCp2): sbmC, DNA gyrase inhibitor
    activator when bound to cyclic-AMP, site agactggcagGAGTGCGAGTCTGCTCGCATAAtcaacactca at -41.5 from the transcription start; strong evidence (automated inference based on similarity to consensus sequences; binding of purified proteins; inferred by a human based on computational evidence). PMID 19054109, 8709849
- murQP (promoter murQp1, sigma70): murQ, N-acetylmuramic acid 6-phosphate etherase; murP, N-acetylmuramic acid-specific PTS enzyme IICB component / anhydro-N-acetylmuramic acid transporter
    activator when bound to cyclic-AMP, site ccgcttaagtTCTTATGACGCTCTTCACACTCtgcgagtgta at -71.5 from the transcription start; strong evidence (automated inference based on similarity to consensus sequences; binding of purified proteins; gene expression analysis). PMID 18723630
- murQP (promoter murQp2, sigma70): murQ, N-acetylmuramic acid 6-phosphate etherase; murP, N-acetylmuramic acid-specific PTS enzyme IICB component / anhydro-N-acetylmuramic acid transporter
    activator when bound to cyclic-AMP, site ccgcttaagtTCTTATGACGCTCTTCACACTCtgcgagtgta at -79.5 from the transcription start; strong evidence (automated inference based on similarity to consensus sequences; binding of purified proteins; gene expression analysis). PMID 18723630

Encoded by: crp
Also called: GurB; Csm; Cap; Crp
Active forms: CRP-cyclic-AMP DNA-binding transcriptional dual regulator
Effectors that activate it: cyclic-AMP
